Pathway for the synthesis of polyunsaturated fatty acids
Polyunsaturated Fatty Acid Derived Signaling in Reproduction and Development: Insights From Caenorhabditis elegans and Drosophila melanogaster. TRACY L. VRABLIK, et al. Mol Reprod Dev. ;80(4):244-259. PMC4350910, Figure 1

Pathway for the synthesis of polyunsaturated fatty acids. A diagram of the general synthesis pathway for PUFAs. Mammalian enzymes are drawn in blue accompanied by solid black reaction arrows. The Δ12 and omega-3 desaturase enzymes (gray with dashed gray arrows) are included, as C. elegans possess these desaturase activities; however, C. elegans do not synthesize the 22+ carbon PUFAs produced in mammals.

Text mining of the figure suggests these Drosophila melanogaster genes: double, bond, Is, ACC, thi, a6, a5
